GVP36 (SGD:S000001303)
GO-CAM causal activity model. Organism: Saccharomyces cerevisiae S288C.

Annotated activities:
- GVP36 acts in establishment or maintenance of actin cytoskeleton polarity [mutant phenotype: PMID 18156177]
- GVP36 acts in endocytosis [mutant phenotype: PMID 18156177]
- GVP36 acts in vacuole organization [mutant phenotype: PMID 18156177]
- GVP36 has no recorded molecular function [no data found: GO_REF:0000015]
Other statements:
- GVP36 (located in Golgi membrane) [direct assay: PMID 16107716]
- GVP36 (located in cytoplasm) [high throughput direct assay: PMID 14562095]
- GVP36 (located in cytosol) [high throughput direct assay: PMID 26928762]